# Rv2912c regulon

Organism: Mycobacterium tuberculosis H37Rv
Source: CoryneRegNet 7

Repressed targets (1):
Operon starting at Rv2912c
  - Rv2913c, D-amino acid aminohydrolase: site TAGATAGCGA and TAGATAGCGA, experimental (Minch et al. 2015), PMID 25581030

Regulator gene: TetR family HTH-type transcriptional regulator
